Organism: Homo sapiens
Source: miRTarBase
Content: experimentally tested microRNA to target interactions; genes are those of the organism named

Weak evidence from HITS-CLIP, PMID 19536157 (7):
- ASB11 (ankyrin repeat and SOCS box containing 11)
- ATP9A (ATPase phospholipid transporting 9A)
- EFHB (EF-hand domain family member B)
- OTUD3 (OTU deubiquitinase 3)
- PRKAB2 (protein kinase AMP-activated non-catalytic subunit beta 2)
- TAF2 (TATA-box binding protein associated factor 2)
- TMEM218 (transmembrane protein 218)

Weak evidence from HITS-CLIP, PMID 23313552 (3):
SHOC2, SLC6A5, ZNF800

Weak evidence from HITS-CLIP, PMID 23824327 (6):
- ADCYAP1 (adenylate cyclase activating polypeptide 1)
- ARIH1 (ariadne RBR E3 ubiquitin protein ligase 1)
- GALM (galactose mutarotase)
- GOLGA7B (golgin A7 family member B)
- GPR151 (G protein-coupled receptor 151)
- MISO1 (mitochondrial inner membrane subdomain organizer 1)

Weak evidence from HITS-CLIP, PMID 24906430 (1):
RAPGEFL1

Weak evidence from HITS-CLIP, PMID 27418678 (2):
MTCL3 ZYG11B

Weak evidence from PAR-CLIP, HITS-CLIP, PMID 21572407 (1):
- SV2B (synaptic vesicle glycoprotein 2B)

Weak evidence from PAR-CLIP, PMID 20371350 (15):
- AGO2 (argonaute RISC catalytic component 2)
- ALYREF (Aly/REF export factor)
- BAG4 (BAG cochaperone 4)
- C18orf32 (chromosome 18 open reading frame 32)
- CBX2 (chromobox 2)
- DYNLL2 (dynein light chain LC8-type 2)
- FLVCR1 (FLVCR choline and heme transporter 1)
- GRPEL2 (GrpE like 2, mitochondrial)
- NAMPT (nicotinamide phosphoribosyltransferase)
- NAP1L1 (nucleosome assembly protein 1 like 1)
- NPY2R (neuropeptide Y receptor Y2)
- NRARP (NOTCH regulated ankyrin repeat protein)
- PTAR1 (protein prenyltransferase alpha subunit repeat containing 1)
- RPL17-C18orf32 (RPL17-C18orf32 readthrough)
- TUBB2A (tubulin beta 2A class IIa)

Weak evidence from PAR-CLIP, PMID 21572407 (13):
ATP5MC3, SS18, FANCM, ZCCHC2, NUCKS1, SLC25A36, GLO1, METTL8, FYCO1, UBE2H, DNAJC28, XIAP, RLIM

Weak evidence from PAR-CLIP, PMID 22012620 (13):
- BTG2 (BTG anti-proliferation factor 2)
- ELOVL7 (ELOVL fatty acid elongase 7)
- GMDS (GDP-mannose 4,6-dehydratase)
- KCTD10 (potassium channel tetramerization domain containing 10)
- LDLR (low density lipoprotein receptor)
- MAPK7 (mitogen-activated protein kinase 7)
- MRPL36 (mitochondrial ribosomal protein L36)
- PRKD3 (protein kinase D3)
- SOD2 (superoxide dismutase 2)
- TBC1D22B (TBC1 domain family member 22B)
- TLL2 (tolloid like 2)
- TMED7 (transmembrane p24 trafficking protein 7)
- UBN2 (ubinuclein 2)

Weak evidence from PAR-CLIP, PMID 22100165 (5):
- CEP170 (centrosomal protein 170)
- NCOA3 (nuclear receptor coactivator 3)
- PABPC4L (poly(A) binding protein cytoplasmic 4 like)
- ZNF646 (zinc finger protein 646)
- ZNF84 (zinc finger protein 84)

Weak evidence from PAR-CLIP, PMID 23446348 (7):
ZNF711, NFIB, DNTTIP2, RNF11, DEPTOR, KMO, EPS15L1

Weak evidence from PAR-CLIP, PMID 23592263 (7):
TSEN34 PTP4A1 NEK7 SGK1 ITPR1 CDC25A SAR1B

Weak evidence from PAR-CLIP, PMID 23708386 (1):
- BMPER (BMP binding endothelial regulator)

Weak evidence from PAR-CLIP, PMID 24398324 (7):
CHEK2, RNF6, SECISBP2L, TSKU, CCNL1, PTPN4, SREK1

Weak evidence from PAR-CLIP, PMID 27292025 (5):
- TMEM178B (transmembrane protein 178B)
- TBC1D28 (TBC1 domain family member 28)
- RETSAT (retinol saturase)
- PKNOX1 (PBX/knotted 1 homeobox 1)
- CCND1 (cyclin D1)

microRNA: hsa-miR-4803
